TBX10: pathway-derived functional interactions
Reactome functional interaction network. Organism: Homo sapiens.

- TBX10 is acted on by [expression control] CTCF.